Pathway figure: Proposed model of the possible role of ABCB1 to synergize the lysosomotropic effect of azithromycin and hydroxychloroquine and to alter SARS-CoV-2 replication cycle via the endolysosomal pathway
Paper: Intracellular ABCB1 as a Possible Mechanism to Explain the Synergistic Effect of Hydroxychloroquine-Azithromycin Combination in COVID-19 Therapy. JM. Scherrmann. AAPS J. 2020 Jul;22(4):86. PMC7291928, F1
Automatic matches of the figure's words to Homo sapiens gene names (unchecked): ABCB1

Caption: A proposed model of the possible role of ABCB1 to synergize the lysosomotropic effect of azithromycin and hydroxychloroquine and to alter SARS-CoV-2 replication cycle via the endolysosomal pathway. The diagram shows how the unionized drugs can readily diffuse across lysosomal membranes. Due to the acidic environment of the lysosome, the equilibrium between charged and uncharged drug species shifts in favor of the ionized species, thus limiting their backward diffusion into the cytosol. As a substrate of ABCB1, the active uptake of azithromycin contributes to the enhancement of this trapping effect and to the neutralization of the acidic pH. This last effect contributes to a cascade of anti-inflammatory and antiviral activities
